Pathway: putrescine biosynthesis via L-ornithine pathway
Organism: Escherichia coli (strain K12)

Class: Amine and polyamine biosynthesis

Sub-pathway: putrescine from L-ornithine
Step 1 of 1: Constitutive ornithine decarboxylase, gene speC (b2965), UniProt P21169, EC 4.1.1.17
  L-ornithine + H(+) = putrescine + CO2 [RHEA:22964]
  Cofactors: pyridoxal 5'-phosphate
Step 1 of 1: Inducible ornithine decarboxylase, gene speF (b0693), UniProt P24169, EC 4.1.1.17
  L-ornithine + H(+) = putrescine + CO2 [RHEA:22964] PMID:1939141
  Cofactors: pyridoxal 5'-phosphate
  Function: The first enzyme leading to putrescine and thus polyamine synthesis.
